Organism: Homo sapiens
Source: miRTarBase
Content: experimentally tested microRNA to target interactions; genes are those of the organism named

Weak evidence from HITS-CLIP, PMID 23313552 (3):
- CXorf38 (chromosome X open reading frame 38)
- GABPB1 (GA binding protein transcription factor subunit beta 1)
- HJURP (Holliday junction recognition protein)

Weak evidence from HITS-CLIP, PMID 23706177 (1):
SAR1A

Weak evidence from HITS-CLIP, PMID 23824327 (17):
NFE2L1 KDM5A CDC14B FAM120AOS VPS41 RSPH3 RNF222 MYCBP ZNF431 RNF157 LRP10 SBNO1 SMYD4 AGO3 POLQ ZNF101 UEVLD

Weak evidence from HITS-CLIP, PMID 24906430 (6):
- VAV3 (vav guanine nucleotide exchange factor 3)
- POM121L7P (POM121 transmembrane nucleoporin like 7 pseudogene)
- REXO2 (RNA exonuclease 2)
- IDS (iduronate 2-sulfatase)
- SNX22 (sorting nexin 22)
- CRISPLD2 (cysteine rich secretory protein LCCL domain containing 2)

Weak evidence from HITS-CLIP, PMID 27418678 (1):
SFN

Weak evidence from PAR-CLIP, PMID 21572407 (1):
- BAZ2A (bromodomain adjacent to zinc finger domain 2A)

Weak evidence from PAR-CLIP, PMID 22012620 (1):
- COX20 (cytochrome c oxidase assembly factor COX20)

Weak evidence from PAR-CLIP, PMID 23446348 (1):
COPA

Weak evidence from PAR-CLIP, PMID 23592263 (3):
RAX, SLC9A3, HOXB8

Weak evidence from PAR-CLIP, PMID 26701625 (2):
FEM1A, MKNK2

Weak evidence from PAR-CLIP, PMID 27292025 (6):
- BORCS7 (BLOC-1 related complex subunit 7)
- GPR161 (G protein-coupled receptor 161)
- LRRC1 (leucine rich repeat containing 1)
- PRPF38A (pre-mRNA processing factor 38A)
- QSOX1 (quiescin sulfhydryl oxidase 1)
- TUBD1 (tubulin delta 1)

microRNA: hsa-miR-4634
